Hernandez_TcellCheckPoints_13april2020 (SBML model, repository soli/trap-spaces-as-siphons) (part 1 of 3)

Nodes starting with "i_" are input nodes and serve to compute stable states. Nodes starting with "f_" are fixed values and should be reduced as they are not important in a first time for the stable states computation.
########## Quality check:
- If there is no input except LCK, it auto-phosphorylates uniquely on Y394: pY394LCK becomes active.
- LCK phosphorylated on any site is stable, even if Y394 always gets auto-phosphorylated.
- If CSK is active and then turned off (LCK on, no negative effect on pY505LCK), there are two stable states where pY505LCK is on and off in the same simulation, depending on whether CSK had time or not to have an effect on pY505LCK before its de-activation.
########## Observations
- LCK/PTPN6/ERK1 feedbacks: the only way to have multistability compatible with an incoherent feedforward loop is by rendering activated PTPN6 insensitive to the consequence of LCK inactivation (add a positive feedback loop on PTPN6).
- At resting steady state, if the simulation starts with non-null Calcium_cyt, it stays because mitochondria is set to 1. Mitochondria should be depending on the cytoskeleton remodelling in one way or another to avoid that. And so should be INF2.
########## Open questions
- Merge TCRalphabeta and pTCR? This will create additional cycles (thus multistability) in the proximal signalling module with PTPN22, LCKactivity,...
- Need to read and include Davidson, D., Zhong, M. C., Pandolfi, P. P., Bolland, S., Xavier, R. J., Seed, B., Li, X., Gu, H. and Veillette, A. (2016) ‘The Csk-Associated Adaptor PAG Inhibits Effector T Cell Activation in Cooperation with Phosphatase PTPN22 and Dok Adaptors’, Cell Reports, 17(10), pp. 2776–2788. doi: 10.1016/j.celrep.2016.11.035. Especially, check when/how is PTPN22 active on relatively to LCK and LIME1.
########## LCK module
Answered questions: * Is it possible to have pS59 phosphorylation without prior pY394 ? Yes. * Does pS59 on SH2 domain of LCK disrupt binding of: - PTPN6? Yes, see PMID:12577055. - PTPN22? Unknown. - PTPRC? Unknown. * In a LCK/LIME1/CSK complex, can other phosphatases act on LCK? - CSK and LCK bind LIME1 through their SH2 domains (PMID:23931554). - PTPN22 binds CSK on its SH3 domain (PMID:23931554). So, a priori, yes? But this hypothesis conpletely dirsupts the model! - PTPN6 binds LCK on its SH2 domain (PMID:23931554) (and is disrupted by S59 phosphorylation). So, no, PTPN6 binding would be prevented by in-place LIME1 binding. - PTPRC binds the SH2 domain of LCK (PMID:23931554) (and is physically excluded from micro-clusters formed after TCR triggering (PMID:23931554)). So, no.
########## CD28 co-stimulation
If no co-stimulation, PP2A is still active because still bound to CD28. Does PP2A have an effect on ZAP70? If yes, how is it possible that NFAT (and DGKA) becomes active if the signal is stopped at ZAP70 activation step?
########## Calcium module
Following TCR engagement: - Calcium influx happens whithin seconds (PMID:23860253) - Cytoskeleton needs elevated calcium for actin rearrangements (PMID:23860253) and vice-versa.
See calcium module sub-model.
########## Apoptosis
APAF1 is an input. How do we decide when it becomes activated? Same question for BBC3.


Species
- i_pMHCII_binding: levels 0-1; fixed
- i_pMHCII_agonist: levels 0-1; fixed
- i_pMHCII_dose: levels 0-1; fixed
- i_pMHCII_affinity: levels 0-1; fixed
- TCRalphabeta: levels 0-1
- pTCR: levels 0-1
- i_CD80: levels 0-1; fixed. Name:T-lymphocyte activation antigen CD80, CD_antigen:CD8 Alternative name(s):Activation B7-1 antigen, BB1, CTLA-4 counter-receptor B7.1 (B7) Gene:CD80 (CD28LG, CD28LG1, LAB7) UniProt:P33681 HUGO:CD80 HGNC:1700 ISBN:9780323222754 Abbas,...,Pillai 2012 (Book) Cited for: CD80 forms dimers Cited for: CD80 is induced late after APC activation PMID:23470321 Chen,Flies 2013 (Review) Cited for: CD80 is a ligand for CD28 Cited for: CD28 and CTLA4 can bind CD80, CD86 and ICOSLG Cited for: CD28 and CTLA4 can bind with CD80/CD86 and ICOSLG in the same time Cited for: CD86 is constitutively expressed by A
- i_CD86: levels 0-1; fixed. Name:T-lymphocyte activation antigen CD86, CD_antigen:CD86 Alternative name(s):Activation B7-2 antigen, B70, BU63, CTLA-4 counter-receptor B7.2, UN-1 Gene:CD86 (CD28LG2) UniProt:P42081 HUGO:CD86 HGNC:1705 ISBN:9780323222754 Abbas,...,Pillai 2012 (Book) Cited for: CD86 exists as monomer Cited for: CD86 is induced immediately after APC activation PMID:23470321 Chen,Flies 2013 (Review) Cited for: CD86 is a ligand for CD28 Cited for: CD28 and CTLA4 can bind CD80, CD86 and ICOSLG Cited for: CD28 and CTLA4 can bind with CD80/CD86 and ICOSLG in the same time Cited for: CD86 is constitutively expresse
- CD28: levels 0-1. CD_antigen:CD28 Name:T-cell-specific surface glycoprotein CD28 Alternative name(s):TP44 Gene:CD28 UniProt:P10747 HUGO:CD28 HGNC:1653 PMID:11828322 Holdorf,...,Shaw 2002 Cited for: TCR crosslinking alone not sufficient for LCK autophosphorylation Cited for: PTPRC not involved in preventing LCK autophosphorylation after TCR cross-linking Cited for: CD4 and CD28 cooperate to induce LCK autophosphorylation PMID:17722974 Saez-Rodriguez,...,Schraven 2007 (Model) Cited for: CD28 stimulation induces JNK activation independently of PI3K ISBN:9780781765190 Paul 2008 Fundamental immunology 6th ed (Book)
- CTLA4: levels 0-1
- IDO_DC: levels 0-1
- i_ICOSLG: levels 0-1; fixed. Name:ICOS ligand Alternative name(s):B7 homolog 2 (B7-H2), B7-like protein Gl50, B7-related protein 1 (B7RP-1) CD_antigen: CD275 Gene:ICOSLG (B7H2, B7RP1, ICOSL, KIAA0653) UniProt:O75144 HUGO:ICOSLG HGNC:17087 PMID:23470321 Chen,Flies 2013 (Review) +Cited for: ICOSLG binds ICOS +Cited for: ICOSLG is the only ligand for ICOS +Cited for: CD28 and CTLA4 can bind CD80, CD86 and ICOSLG Cited for: ICOS binds ICOSLG with higher affinity than CD28 or CTLA4 Cited for: CD28 and CTLA4 can bind with CD80/CD86 and ICOSLG in the same time
- ICOS: levels 0-1. Name:Inducible T-cell costimulator Alternative name(s):Activation-inducible lymphocyte immunomediatory molecule CD_antigen: CD278 Gene:ICOS (AILIM) UniProt:Q9Y6W8 HUGO:ICOS HGNC:5351 PMID:19426218 Riley 2009 (Review) -Cited for: ICOS forms homodimers ISBN:9780323222754 Abbas,...,Pillai 2012 (Book) -Cited for: ICOS is needed for Tfh development PMID:23470321 Chen,Flies 2013 (Review) +Cited for: ICOS binds PI3K complex +Cited for: ICOS doesn't bind GRB2 +Cited for: ICOS doesn't bind LCK -Cited for: ICOS doesn't induce IL2 production as much as CD28 +Cited for: ICOSLG binds ICOS +Cited for: ICOSL
- i_CD5: levels 0-1; fixed
- i_ALCAM: levels 0-1; fixed
- CD6: levels 0-1
- i_CD274: levels 0-1; fixed
- i_PDCD1LG2: levels 0-1; fixed
- PDCD1: levels 0-1
- i_TNFRSF14: levels 0-1; fixed. CD_antigen: CD270 Name:Tumor necrosis factor receptor superfamily member 14 Alternative name(s):Herpes virus entry mediator A, (Herpesvirus entry mediator A, HveA), Tumor necrosis factor receptor-like 2 (TR2) Gene:TNFRSF14 (HVEA, HVEM), ORF Names:UNQ329/PRO509 UniProt:Q92956 HUGO:TNFRSF14 HGNC:11912 "[TNFRSF14] Receptor for BTLA. Receptor for TNFSF14/LIGHT and homotrimeric TNFSF1/lymphotoxin-alpha." TNFRSF14 UniProt Function (09/08/2016) PMID:23470321 Chen,Flies 2013 (Review) +Cited for: BTLA binds TNFRSF14 -Cited for: TNFRSF14 is expressed by naive T cells -Cited for: TNFRSF14 is down-regulat
- BTLA: levels 0-1. CD_antigen: CD272 Name:B- and T-lymphocyte attenuator Alternative name(s):B- and T-lymphocyte-associated protein Gene:BTLA UniProt:Q7Z6A9 HUGO:BTLA HGNC:21087
- i_LGALS9: levels 0-1; fixed
- TIM3: levels 0-1
- i_OX40L: levels 0-1; fixed
- OX40: levels 0-1
- i_cAMP: levels 0-1
- PKA: levels 0-1. Description: when inactive, a tetramer made out of 2 regulatory subunits and 2 catalytic subunits. cAMP binds the regulatory subunits, freeing the catalytic units.
- CD4: levels 0-1. CD4 ligation event. Name:T-cell surface glycoprotein CD4, CD_antigen:CD4 Alternative name(s):T-cell surface antigen T4/Leu-3 Gene:CD4 UniProt:P01730 HUGO:CD4 HGNC:1678 PMID:3262426 Veillette,...,Bolen 1988 (Research article) Cited for: CD4 and LCK bind in mouse T cells PMID:2455897 Rudd,...,Schlossman 1989 (Research article) Cited for: CD4 and LCK bind in human T cells Cited for: LCK bound to CD4 is catalytically active PMID:11828322 Holdorf,...,Shaw 2002 Cited for: CD4 and CD28 cooperate to induce LCK autophosphorylation PMID:12876557 Rudd,Schneider 2003 Cited for: CD4 and MHC bind Cited for:
- f_MAL: levels 0-1. Name:Myelin and lymphocyte protein Alternative name(s):T-lymphocyte maturation-associated protein Gene:MAL UniProt:P21145 HUGO:MAL HGNC:6817 "Could be an important component in vesicular trafficking cycling between the Golgi complex and the apical plasma membrane." MAL UniProt Function (07/03/2017) PMID:23931554 Ventimiglia,Alonso 2013 (Review) Cited for: MAL transports LCK to the plasma membrane Cited for: MAL translocates from recycling endosome
- f_UNC119: levels 0-1. Name:Protein unc-119 homolog A Alternative name(s):Retinal protein 4 (hRG4) Gene:UNC119 (RG4) UniProt:Q13432 HUGO:UNC119 HGNC:12565 PMID:23931554 Ventimiglia,Alonso 2013 (Review) Cited for: UNC119 targets LCK to the plasma membrane Cited for: UNC119 targets FYN to the plasma membrane
- f_RAB11A: levels 0-1. Name:Ras-related protein Rab-11A (Rab-11) Alternative name(s):YL8 Gene:RAB11A (RAB11) UniProt:P62491 HUGO:RAB11A HGNC:9760 RAB11A "Translocates with RAB11FIP2 from the vesicles of the endocytic recycling compartment (ERC) to the plasma membrane (PubMed:11994279)." RAB11A UniProt Subcellular location (07/03/2017) PMID:23931554 Ventimiglia,Alonso 2013 (Review) Cited for: RAB11A targets LCK to the plasma membrane
- f_PTPRJ: levels 0-1
- 14-3-3: symbol f_14_3_3; levels 0-1
- f_PRKDC: levels 0-1
- f_MDM2: levels 0-1
- f_NCKAP1L: levels 0-1. Name:Nck-associated protein 1-like Alternative name(s):Hematopoietic protein 1, Membrane-associated protein HEM-1 Gene:NCKAP1L (HEM1) UniProt:P55160 HUGO:NCKAP1L HGNC:4862 PMID:19290927 Gu,...,Pendergast 2009 Cited for: WASF2 and NCKAP1L bind PMID:20969869 Park,...,Iritani 2010 (Review) Cited for: WAVE complex composition
- f_NCKAP1: levels 0-1. Name:Nck-associated protein 1 (NAP 1) Alternative name(s):Membrane-associated protein HEM-2, p125Nap1 Gene:NCKAP1 (HEM2, KIAA0587, NAP1) UniProt:Q9Y2A7 HUGO:NCKAP1 HGNC:7666 [NCKAP1] "Part of the WAVE complex that regulates lamellipodia formation. The WAVE complex regulates actin filament reorganization via its interaction with the Arp2/3 complex. Actin remodeling activity is regulated by RAC1." NCKAP1 UniProt Function (15/03/2017) PMID:19290927 Gu,...,Pendergast 2009 Cited for: WASF2 and NCKAP1 bind Cited for: NCKAP1L or NCKAP1 in the WAVE complex PMID:20969869 Park,...,Iritani 2010 (Review)
- f_BAIAP2: levels 0-1. Name:Brain-specific angiogenesis inhibitor 1-associated protein 2 (BAI-associated protein 2, BAI1-associated protein 2, Protein BAP2) Alternative name(s):Fas ligand-associated factor 3 (FLAF3), Insulin receptor substrate p53/p58 (IRS-58, IRSp53/58), Insulin receptor substrate protein of 53 kDa (IRSp53, Insulin receptor substrate p53) Gene:BAIAP2 UniProt:Q9UQB8 HUGO:BAIAP2 HGNC:947 PMID:20969869 Park,...,Iritani 2010 (Review) Cited for: WAVE complex activated by BAIAP2 Cited for: BAIAP2 localizes WAVE to the plasma membrane
- f_CYFIP1: levels 0-1. Name:Cytoplasmic FMR1-interacting protein 1 Alternative name(s):Specifically Rac1-associated protein 1 (Sra-1), p140sra-1 Gene:CYFIP1 (KIAA0068) UniProt:Q7L576 HUGO:CYFIP1 HGNC:13759 PMID:19290927 Gu,...,Pendergast 2009 Cited for: WASF2 and CYFIP1 bind PMID:20969869 Park,...,Iritani 2010 (Review) Cited for: WAVE complex composition
- f_BRK1: levels 0-1. Name: Protein BRICK1 (BRK1) Gene:BRK1, C3orf10 (ORF Names:HSPC300, MDS027) UniProt:Q8WUW1 HUGO:BRK1 HGNC:23057 PMID:20969869 Park,...,Iritani 2010 (Review) Cited for: WAVE complex composition
- f_WASF2: levels 0-1. Name:Wiskott-Aldrich syndrome protein family member 2 (WASP family protein member 2) Alternative name(s):Protein WAVE-2, Verprolin homology domain-containing protein 2 Gene:WASF2 (WAVE2) UniProt:Q9Y6W5 HUGO:WASF2 HGNC:12733 PMID:17259969 Billadeau,...,Gomez 2007 (Review) Cited for: WASF2 activates CRAC channels PMID:19290927 Gu,...,Pendergast 2009 Cited for: ABL1 and WASF2 bind Cited for: WASF2 binds RAC1 and ARP2/3 Cited for: WASF2 and CYFIP1 bind Cited for: WASF2 and NCKAP1L bind Cited for: WASF2 and NCKAP1 bind Cited for: WASF2 and ABI1 bind Cited for: WASF2 and ABI2 bind PMID:19386893 Huse
- f_ABI1: levels 0-1. Name:Abl interactor 1 Alternative name(s):Abelson interactor 1 (Abi-1), Abl-binding protein 4 (AblBP4), Eps8 SH3 domain-binding protein (Eps8-binding protein), Nap1-binding protein (Nap1BP), Spectrin SH3 domain-binding protein 1, e3B1 Gene:ABI1 (SSH3BP1) UniProt:Q8IZP0 HUGO:ABI1 HGNC:11320 PMID:19290927 Gu,...,Pendergast 2009 Cited for: WASF2 and ABI1 bind Cited for: ABI1 in the WAVE complex PMID:20969869 Park,...,Iritani 2010 (Review) Cited for: WAVE complex composition
- f_ABI2: levels 0-1. Name:Abl interactor 2 Alternative name(s):Abelson interactor 2 (Abi-2), Abl-binding protein 3 (AblBP3), Arg-binding protein 1 (ArgBP1) Gene:ABI2 (ARGBPIA) UniProt:Q9NYB9 HUGO:ABI2 HGNC:24011 PMID:19290927 Gu,...,Pendergast 2009 Cited for: WASF2 and ABI2 bind Cited for: ABI2 in the WAVE complex PMID:20969869 Park,...,Iritani 2010 (Review) Cited for: WAVE complex composition
- f_ACTR2: levels 0-1. Name:Actin-related protein 2 Alternative name(s):Actin-like protein 2 Gene:ACTR2 (ARP2) UniProt:P61160 HUGO:ACTR2 HGNC:169 PMID:19290927 Gu,...,Pendergast 2009 (Review) Cited for: WASF2 binds RAC1 and ARP2/3 PMID:19386893 Huse 2009 (Graphical review) Cited for: RAC1 activates ARP2/3 through the WAVE complex Cited for: CDC42 activates ARP2/3 through WAS PMID:20610546 Balagopalan,...,Sommers 2010 (Review) Cited for: Activated WAS binds ARP2/3 PMID:20969869 Park,...,Iritani 2010 (Review) Cited for: Arp2/3 polymerises Actin
- f_ACTR3: levels 0-1. Species (id=s1588, name=ARP3; TCR_activation_Celine_Hernandez_2.xml) Protein (id=pr163, name=ARP3) Name:Actin-related protein 3 Alternative name(s):Actin-like protein 3 Gene:ACTR3 (ARP3) UniProt:P61158 HUGO:ACTR3 HGNC:170 PMID:19290927 Gu,...,Pendergast 2009 (Review) Cited for: WASF2 binds RAC1 and ARP2/3 PMID:19386893 Huse 2009 (Graphical review) Cited for: RAC1 activates ARP2/3 through the WAVE complex Cited for: CDC42 activates ARP2/3 through WAS PMID:20610546 Balagopalan,...,Sommers 2010 (Review) Cited for: Activated WAS binds ARP2/3 PMID:20969869 Park,...,Iritani 2010 (Review) Cited for:
- f_PRDX1: levels 0-1
- f_CRACR2A: levels 0-1
- f_ROS: levels 0-1
- f_RCAN1: levels 0-1. Name:Calcipressin-1 Alternative name(s):Adapt78, Down syndrome critical region protein 1, Myocyte-enriched calcineurin-interacting protein 1 (MCIP1), Regulator of calcineurin 1 Gene:RCAN1 (ADAPT78, CSP1, DSC1, DSCR1) UniProt:P53805 HUGO:RCAN1 HGNC:3040 "[RCAN1] Inhibits calcineurin-dependent transcriptional responses by binding to the catalytic domain of calcineurin A." RCAN1 UniProt Function (06/01/2017) PMID:15928679 Macian 2005 (Review) +Cited for: Calcineurin activity inhibited by Calcipressin (RCAN1)
- f_CABIN1: levels 0-1. Name:Calcineurin-binding protein cabin-1 Alternative name(s):Calcineurin inhibitor (CAIN) Gene:CABIN1 (KIAA0330) UniProt:Q9Y6J0 HUGO:CABIN1 HGNC:24187 "[CABIN1] May serve as a negative regulator of T-cell receptor (TCR) signaling via inhibition of calcineurin. Inhibition of activated calcineurin is dependent on both PKC and calcium signals." CABIN1 UniProt Function (10/11/2016) PMID:15928679 Macian 2005 (Review) +Cited for: Calcineurin activity inhibited by CABIN1
- f_AKAP5: levels 0-1. Name:A-kinase anchor protein 5 (AKAP-5) Alternative name(s):A-kinase anchor protein 79 kDa (AKAP 79), H21, cAMP-dependent protein kinase regulatory subunit II high affinity-binding protein Gene:AKAP5 (AKAP79) UniProt:P24588 HUGO:AKAP5 HGNC:375 PMID:9765270 Kashishian,...,Lai 1998 Cited for: AKAP5 inhibits NFAT activation CEH: Could it be that overexpression saturates binding to Orai1 with non-calcineurin-bound AKAP5? PMID:15928679 Macian 2005 (Review) Cited for: Calcineurin activity inhibited by AKAP5 PMID:26400989 Prakriya,Lewis 2015 (Review) Cited for: AKAP5 localizes Calcineurin close to Ca
- f_BBC3: levels 0-1
- f_APAF1: levels 0-1
- f_DEPTOR: levels 0-1
- f_RICTOR: levels 0-1
- f_MLST8: levels 0-1
- f_MTOR: levels 0-1
- f_Glucose: levels 0-1
- MAP2K6: levels 0-1
- f_DUSP2: levels 0-1
- f_DUSP4: levels 0-1
- DUSP5: levels 0-1
- f_DUSP6: levels 0-1
- f_DUSP10: levels 0-1
- f_DUSP22: levels 0-1
- f_Axin1: levels 0-1
- f_SMAD3: levels 0-1
- f_Th1: levels 0-1
- f_BAT3: levels 0-1
- INF2: levels 0-1. Name:Inverted formin-2 Alternative name(s):HBEBP2-binding protein C Gene:INF2 (C14orf151, C14orf173) UniProt:Q27J81 HUGO:INF2 HGNC:23791 PMID:23931554 Ventimiglia,Alonso 2013 (Review) Cited for: MAL uses INF2 to target LCK to the plasma membrane Cited for: CDC42 bind INF2 Cited for: CDC42 regulates LCK transport Cited for: RAC1 bind INF2 Cited for: RAC1 regulates LCK transport
- LCK: levels 0-1. Activation of CD4 induces localisation of bound LCK. Questions: * Is it possible to have pS59 phosphorylation without prior pY394 ? Yes. It can probably also happen in "closed" conformation (Y505 phosphorylated). * Does pS59 of LCK disrupt binding on SH2 domain of: - PTPN6? Yes, see PMID:12577055. - PTPN22? Unknown. - PTPRC? Unknown. * In a LCK/LIME1/CSK complex, can other phosphatases act on LCK? - CSK and LCK bind LIME1 through their SH2 domains (PMID:23931554). - PTPN22 binds CSK on its SH3 domain (PMID:23931554). So, yes. - PTPN6 binds LCK on its SH2 domain (PMID:23931554) (and is disrupte
- pY505LCK: levels 0-1. LCK phosphorylated on Tyrosine 505. PMID:14610046 Brdicková,...,Horejsí 2003 (Research article) Cited for: pY505LCK bound to LIME1 doesn't inactivate PMID:23931554 Ventimiglia,Alonso 2013 (Review) Cited for: PTPN22/CSK complex converts active pTyr394 LCK into inactive pTyr505 LCK PMID:23931554 Ventimiglia,Alonso 2013 (Review) Cited for: PTPRC de-phosphorylates pTyr505 LCK Cited for: PTPRC de-phosphorylates pTyr394 LCK
- pY394LCK: levels 0-1. LCK phosphorylated on Tyrosine 394. To check: interaction between PTPN22 and LIME1. Here: LIME1 makes PTPN22 inefficient (inhibition of LIME1 on PTPN22). PMID:23524462 Brownlie,Zamoyska 2013 (Review) Cited for: LCK auto-phosphorylates on Tyr394 Cited for: FYN phosphorylates LCK on Tyr394 Cited for: PTPRC dephosphorylates LCK on Tyr394 Cited for: PTPN22 dephosphorylates LCK on Tyr394 Cited for: PTPN6 dephosphorylates LCK on Tyr394 PMID:23931554 Ventimiglia,Alonso 2013 (Review) Cited for: PTPN22/CSK complex converts active pTyr394 LCK into inactive pTyr505 LCK Cited for: PTPRC de-phosphorylates
- pS59LCK: levels 0-1. PMID:8114715 Lorenz,...,Neel 1994 (Research article) Cited for: PTPN6 phosphorylated on Y564 by LCK in Lck-overexpressing lymphoma cell line LSTRA Cited by: PMID:17291189 Pao,..,Neel 2007 PMID:7597029 Joung,...,Shin 1995 (Research article) Cited for: First description of S59 effect Cited for: LCK phosphorylated on S59 by ERK protects it from phosphotyrosyl proteins in Jurkat T cells Cited for: LCK phosphorylated on S59 by ERK protects it from phosphotyrosyl proteins in Hela CD4+ cells Cited by: PMID:17291189 Pao,..,Neel 2007 PMID:12577055 Stefanová,...,Germain 2003 (Research article) Cited for
- LCK_activity: levels 0-1. Activity level of LCK. Depends on phosphorylation profile. Name:Tyrosine-protein kinase Lck (LCK) (EC:2.7.10.2) Alternative name(s):Leukocyte C-terminal Src kinase (LSK), Lymphocyte cell-specific protein-tyrosine kinase, Protein YT16, Proto-oncogene Lck, T cell-specific protein-tyrosine kinase, p56-LCK, Lymphocyte-specific c-src family protein tyrosine kinase Gene:LCK UniProt:P06239 HUGO:LCK HGNC:6524 PMID:3262426 Veillette,...,Bolen 1988 (Research article) Cited for: CD4 and LCK bind in mouse T cells PMID:2455897 Rudd,...,Schlossman 1989 (Research article) Cited for: CD4 and LCK bind in human
- CSK: levels 0-1. NB: need to read and include Davidson, D., Zhong, M. C., Pandolfi, P. P., Bolland, S., Xavier, R. J., Seed, B., Li, X., Gu, H. and Veillette, A. (2016) ‘The Csk-Associated Adaptor PAG Inhibits Effector T Cell Activation in Cooperation with Phosphatase PTPN22 and Dok Adaptors’, Cell Reports, 17(10), pp. 2776–2788. doi: 10.1016/j.celrep.2016.11.035. Name:Tyrosine-protein kinase CSK (EC:2.7.10.2) Alternative name(s):C-Src kinase, Protein-tyrosine kinase CYL Gene:CSK UniProt:P41240 HUGO:CSK HGNC:2444 PMID:10790433 Brdicka,...,Schraven 2000 (Research article) Cited for: pPAG1 and CSK bind Cited for
- PAG1: levels 0-1. PAG1. Phosphorylated and thus active in unstimulated cells, able to recruit CSK to the lipid raft. Hypothesis: TCR activation de-phosphorylates PAG1 (by which phosphatase??), releasing CSK. Name:Phosphoprotein associated with glycosphingolipid-enriched microdomains 1 Alternative name(s):Csk-binding protein, Transmembrane adapter protein PAG, Transmembrane phosphoprotein Cbp Gene:PAG1 (CBP, PAG) UniProt:Q9NWQ8 HUGO:PAG1 HGNC:30043 "[PAG1] Promotes CSK activation and recruitment to lipid rafts, which results in LCK inhibition. Inhibits immunological synapse formation by preventing dynamic arrang
- LIME1: levels 0-1
- PTPN6: levels 0-1
- PTPN22: levels 0-1. Name: Tyrosine-protein phosphatase non-receptor type 22 (PTPN22) (EC:3.1.3.48) Alternative name(s): Hematopoietic cell protein-tyrosine phosphatase 70Z-PEP, Lymphoid phosphatase (LyP), PEST-domain phosphatase (PEP) Gene:PTPN22 (PTPN8) UniProt:Q9Y2R2 HUGO:PTPN22 HGNC:9652 [PTPN22] "Dephosphorylates ZAP70 at its activating 'Tyr-493' residue (PubMed:16461343)." PTPN22 UniProt Function (10/11/2016) [PTPN22] "Dephosphorylates LCK at its activating 'Tyr-394' residue (PubMed:21719704)." PTPN22 UniProt Function (10/11/2016) [PTPN22] "Acts as negative regulator of T-cell receptor (TCR) signaling by dir
- PTPRC: levels 0-1. CD_antigen:CD45 Name:Receptor-type tyrosine-protein phosphatase C (PTPRC) EC:3.1.3.48 Alternative name(s):Leukocyte common antigen (L-CA), T200 Gene:PTPRC (CD45) UniProt:P08575 HUGO:PTPRC HGNC:9666 PMID:2455897 Rudd,...,Schlossman 1989 (Research article) Cited for: PTPRC is a phosphatase potentially targeting LCK PMID:11828322 Holdorf,...,Shaw 2002 Cited for: PTPRC not involved in preventing LCK autophosphorylation after TCR cross-linking PMID:18728635 Acuto,...,Michel 2008 (Review) Cited for: PTPRC activates LCK through de-phosphorylation of TYR505 PMID:19290927 Gu,...,Pendergast 2009 (Review
- PTPN11: levels 0-1
- PP2A: levels 0-1
- CBL: levels 0-1. Name:E3 ubiquitin-protein ligase CBL Alternative name(s):Casitas B-lineage lymphoma proto-oncogene, Proto-oncogene c-Cbl, RING finger protein 55, Signal transduction protein CBL Gene:CBL (CBL2, RNF55) UniProt:P22681 HUGO:CBL HGNC:1541
- CBLB: levels 0-1
- INPP5D: levels 0-1
- FYN: levels 0-1
- ZAP70: levels 0-1. Name:Tyrosine-protein kinase ZAP-70 Gene:ZAP70 (SRK) Alternative name(s):70 kDa zeta-chain associated protein, Syk-related tyrosine kinase EC:2.7.10.2 UniProt:P43403 HUGO:ZAP70 HGNC:12858 "[PTPN22] Dephosphorylates ZAP70 at its activating 'Tyr-493' residue (PubMed:16461343)." PTPN22 UniProt Function (10/11/2016) PMID:17291189 Pao,..,Neel 2007 (Review) Cited for: PTPN6 targets ZAP70 PMID:20610546 Balagopalan,...,Sommers 2010 (Review) Cited for: CBL targets ZAP70 for degradation in T cells PMID:22981631 Kannan,...,August 2012 (Review) Cited for: CBL targets ZAP70 for degradation Cited for: LCK p
- LAT: levels 0-1
- GRB2: levels 0-1
- SOS: levels 0-1
- GAB2: levels 0-1
- GRAP2: levels 0-1
- GRAP: levels 0-1
- LCP2: levels 0-1
- ITK: levels 0-1
- SHB: levels 0-1
- TXK: levels 0-1
- MAP4K1: levels 0-1
- MAP4K3: levels 0-1. Name:Mitogen-activated protein kinase kinase kinase kinase 3 (EC:2.7.11.1) Alternative name(s):Germinal center kinase-related protein kinase (GLK), MAPK/ERK kinase kinase kinase 3 (MEK kinase kinase 3, MEKKK 3) Gene:MAP4K3 (RAB8IPL1) UniProt:Q8IVH8 HUGO:MAP4K3 HGNC:6865
- PLCG1_binding: levels 0-1
- PTEN: levels 0-1
- PI3K: levels 0-2. Name:Phosphatidyl Inositol (3,4,5) kinase (PI3K) Description:Complex of two subunits p85 and p110
- PIP2: levels 0-1
- IP3: levels 0-1. Name:inositol 1,4,5-trisphosphate (IP3) IUPAC:1D-myo-inositol 1,4,5-tris(phosphate) CHEBI:203600 ISBN:9780323222754 Abbas,...,Pillai 2012 (Book) Cited for: IP3-caused cytosolic calcium increase happens fast after TCR stimulation PMID:23860253 Joseph,...Barda-Saad 2014 (Review) Cited for: PLCG1 produces IP3 from PIP2 PMID:26400989 Prakriya,Lewis 2015 (Review) Cited for: Calcium store refill is a slow process PMID:27048564 Taylor,Konieczny 2016 Cited for: Each IP3R of the IP3R tetramer must bind IP3 for it to open Citing: PMID:27048566 Alzayady,...,Yule 2016
- DAG: levels 0-1. Name:diacylglycerol, 1,2-diglyceride (DAG) IUPAC:1,2-diglycerides CHEBI:49172 Description: DAG acts as an anchor to cytosolic proteins like PKC-theta and RasGrp.
- PIP3: levels 0-1
- PDPK1: levels 0-1. Name:3-phosphoinositide-dependent protein kinase 1 (hPDK1) (EC:2.7.11.1) Gene:PDPK1 (PDK1) UniProt:O15530 HUGO:PDPK1 HGNC:8816
- AKT1: levels 0-1
- FOXO1: levels 0-1
- GSK3A: levels 0-1
- GSK3B: levels 0-1. Name:Glycogen synthase kinase-3 beta (EC:2.7.11.26) (GSK-3 beta) Alternative name(s):Serine/threonine-protein kinase GSK3B (EC:2.7.11.1) Gene:GSK3B UniProt:P49841 HUGO:GSK3B HGNC:4617
- TP53: levels 0-1
- CDKN1A: levels 0-1
- CDKN1B: levels 0-1
- Quiescence: levels 0-1
- PCNA: levels 0-1
- CTNNB1: levels 0-1
- CCND1: levels 0-1
- MYC: levels 0-1
- Proliferation: levels 0-1
- PRKCQ: levels 0-1. Name:Protein kinase C theta type (EC:2.7.11.13) Alternative name(s):nPKC-theta Gene:PRKCQ (PRKCT) UniProt:Q04759 HUGO:PRKCQ HGNC:9410 "Calcium-independent and phospholipid-dependent protein kinase." NCBI Gene 5588 (RefSeq 2008) on 24/04/2016 PMID:21084670 Wen,...,Miller 2010 (Review) Cited for: PKC is a strong CREB activator PMID:20610546 Balagopalan,...,Sommers 2010 +Cited for: CBL targets PRKCQ for degradation in T cells PMID:21983831 Chuang,...,Tan 2011 (Research article) +Cited for: PRKCQ necessary for NFKB activation +Cited for: MAP4K3 activates PRKCQ PMID:22012436 Dustin 2011 (News revie